Pathway figure: Proposed epigenetic model of colonic inflammation and carcinogenesis associated with long-term exposure to a diet high in n-6 fatty acids (n-6HFD)
Paper: n-6 Linoleic Acid Induces Epigenetics Alterations Associated with Colonic Inflammation and Cancer. Donato F. Romagnolo, et al. Nutrients. 2019 Jan;11(1):171. PMC6356359, F6
Text mining of the figure suggests these Homo sapiens genes: APC, CTNNB1, CCND1

Caption: Proposed epigenetic model of colonic inflammation and carcinogenesis associated with long-term exposure to a diet high in n-6 fatty acids (n-6HFD). Chronic exposure to an n-6HFD impairs adenomatous polyposis Coli (APC) expression through CpG hypermethylation (CpG-CH3). This favors the activation of downstream targets of the β-catenin/Wnt pathway, supporting increased expression of genes involved in inflammation (c-JUN, PTSG-2) and proliferation such as cyclin D1 (CCND1). The factors in dark grey boxes refer to changes in expression from the current study. The involvement of β-catenin and upregulation of cyclooxygenase-2 (COX-2) by small heterodimer protein (SHP) are suggested based on published studies mentioned in the Discussion. FXR = farnesoid-X-receptor; IBABP = ileal bile acid-binding protein.
